Candidate Homo sapiens genes, from OCR of the figure and alias matching: LRP6, LRP5, APC, GSK3B, CTNNB1

Caption: The canonical Wnt/b-catenin signaling pathway. A: In the absence of an activating Wnt ligand, cytoplasmic protein Dsh remains unphosphorylated. This in turn allows a multiprotein complex, which includes the scaffolding proteins APC and Axin, CK1g and GSK3b, to phosphorylate b catenin and leads to its ubiquitination and proteasomal degradation. As a result, Wnt target gene expression is repressed by transcriptional inhibitors. B: In the presence of the Wnt ligand, the ligand binds to frizzled (Fzd) receptor and its coreceptor low-density lipoprotein receptor-related protein (LRP)-5/6, causing the phosphorylation of Dsh. Phosphorylated Dsh is subsequently activated, which inhibits GSK3b from phosphorylating b catenin in the cytoplasm. b catenin is stabilized and able to be translocated into the nucleus. b-catenin can then bind to TCF/LEF transcription factors, thereby regulating the expression of Wnt target genes. APC, adenomatous polyposis coli; CK1g, casein kinase 1g; Dsh, Dishevelled; GSK3b, glycogen synthase kinase 3b; Fzd, frizzled; LRP5/6, low density lipoprotein receptorrelated protein 5/6; TCF/LEF, T-cell factor/lymphocyte enhancer factor; P, phosphorylation (modified from ).
Paper: Osteogenic Differentiation of Periosteal Cells During Fracture Healing. TAO WANG, et al. J Cell Physiol. ;232(5):913-921. PMC5247290, Fig. 2
Pathway figure: Canonical Wnt/b-catenin signaling pathway
